Metabolic pathway related to serine biosynthesis in H
Phosphoserine Phosphatase Is Required for Serine and One-Carbon Unit Synthesis in Hydrogenobacter thermophilus. Keugtae Kim, et al. J Bacteriol. 2017 Nov 1;199(21):e00409-17. PMC5626962, FIG 1

Metabolic pathway related to serine biosynthesis in H. thermophilus. The unbroken arrows indicate the biochemically confirmed reactions, and dashed arrows indicated predicted reactions based on genomic analyses. CoA, coenzyme A; rTCA, reductive TCA.

Automatic matches of the figure's words to Homo sapiens gene names (unchecked): PSPH, SHMT1, RTCA
